Reaction: Diacylglycerol(plasmodium,C18:1,C18:1) + phosphate = Phosphatidic acid(plasmodium,C18:1,C18:1) + H2O
Not balanced or not checked.

The same reaction in each source database:
- BiGG: Phosphate + Diacylglycerol(plasmodium,C18:1,C18:1) = H2O H2O + Phosphatidic acid(plasmodium,C18:1,C18:1)

Names: Phosphatidic acid phosphatase(C18:1,C18:1)

Source identifiers: BiGG PPAP_18_1_18_3
MetaNetX MNXR162291
